Equation: 10-deoxysarpagine + NADP(+) = vellosimine + NADPH + H(+)
Left side:
- 10-deoxysarpagine: CHEBI:16060; formula C19H22N2O, charge 0; SMILES C/C=C1/CN2[C@H]3C[C@@H]1[C@@H](CO)[C@@H]2Cc1c3[nH]c2ccccc12
- NADP(+) [NADP(3−)]: CHEBI:58349; formula C21H25N7O17P3, charge -3; SMILES NC(=O)c1ccc[n+]([C@@H]2O[C@H](COP(=O)([O-])OP(=O)([O-])OC[C@H]3O[C@@H](n4cnc5c(N)ncnc54)[C@H](OP(=O)([O-])[O-])[C@@H]3O)[C@@H](O)[C@H]2O)c1
Right side:
- vellosimine: CHEBI:18057; formula C19H20N2O, charge 0; SMILES C/C=C1/CN2[C@H]3C[C@@H]1[C@@H](C=O)[C@@H]2Cc1c3[nH]c2ccccc12
- NADPH [NADPH(4−)]: CHEBI:57783; formula C21H26N7O17P3, charge -4; SMILES NC(=O)C1=CN([C@@H]2O[C@H](COP(=O)([O-])OP(=O)([O-])OC[C@H]3O[C@@H](n4cnc5c(N)ncnc54)[C@H](OP(=O)([O-])[O-])[C@@H]3O)[C@@H](O)[C@H]2O)C=CC1
- H(+) [hydron]: CHEBI:15378; formula H, charge 1; SMILES [H+]
Reaction SMILES (left to right): [H]/C(C)=C1\CN2[C@@]3([H])C[C@]1([H])[C@@]([H])(CO)[C@]2([H])CC1=C3NC2=CC=CC=C21.NC(=O)C1=CC=C[N+]([C@@H]2O[C@H](COP(=O)([O-])OP(=O)([O-])OC[C@H]3O[C@@H](N4C=NC5=C4N=CN=C5N)[C@H](OP(=O)([O-])[O-])[C@@H]3O)[C@@H](O)[C@H]2O)=C1>>[H]C(=O)[C@@]1([H])[C@@H]2CC3=C(NC4=C3C=CC=C4)[C@]3([H])C[C@H]1/C(=C\C)CN23.NC(=O)C1=CN([C@@H]2O[C@H](COP(=O)([O-])OP(=O)([O-])OC[C@H]3O[C@@H](N4C=NC5=C4N=CN=C5N)[C@H](OP(=O)([O-])[O-])[C@@H]3O)[C@@H](O)[C@H]2O)C=CC1.[H+]
Status: approved, chemically balanced.
Specific form of: a primary alcohol + NADP(+) = an aldehyde + NADPH + H(+) (RHEA:15937)

Enzyme classification: EC 1.1.1.273, vellosimine dehydrogenase
Gene Ontology function: GO:0050579 vellosimine dehydrogenase activity
Cross-references: MetaCyc 1.1.1.273-RXN; KEGG R05827
Comment: Published in: "Characteristics of vellosimine reductase, a specific enzyme involved in the biosynthesis of the Rauwolfia alkaloid sarpagine." Pfitzner, A., Krausch, B. and Stöckigt, J. Tetrahedron 40 (1984) 1691–1699.
Rhea entry RHEA:20029.
